MNXR123064: RXN-9901.c

Reaction: 2-oxoglutarate (MNXM1368744) + 2-chloro-4-methyl-phenoxyacetate (MNXM14219) + O2 (MNXM735438) = CO2 (MNXM13) + succinate (MNXM25) + glyoxylate (MNXM69) + 2-Chloro-4-methylphenol (MNXM9801)
Mass and charge balanced.
Compounds:
- 2-oxoglutarate (MNXM1368744; chebi:16810), C5H4O5, charge -2, SMILES O=C([O-])CCC(=O)C(=O)[O-]
- 2-chloro-4-methyl-phenoxyacetate (MNXM14219; metacycM:CPD-10648), C9H8ClO3, charge -1, SMILES CC1=CC(Cl)=C(OCC(=O)[O-])C=C1
- O2 (MNXM735438; chebi:15379), O2, charge 0, SMILES O=O
- CO2 (MNXM13; chebi:16526), CO2, charge 0, SMILES O=C=O
- succinate (MNXM25; chebi:30031), C4H4O4, charge -2, SMILES O=C([O-])CCC(=O)[O-]
- glyoxylate (MNXM69; chebi:36655), C2HO3, charge -1, SMILES O=CC(=O)[O-]
- 2-Chloro-4-methylphenol (MNXM9801; chebi:79732), C7H7ClO, charge 0, SMILES CC1=CC=C(O)C(Cl)=C1
EC numbers: 1.14.11; 1.14.11.-

The same reaction in each source database:
- MetaCyc RXN-9901: 2-chloro-4-methyl-phenoxyacetate + 2-oxoglutarate + dioxygen => 2-chloro-4-methylphenol + glyoxylate + succinate + CO2
- ModelSEED rxn25920 (RXN-9901.c): O2 + 2-Oxoglutarate + 2-chloro-4-methyl-phenoxyacetate = CO2 + Succinate + Glyoxalate + 2-Chloro-p-cresol
